Diabetic endothelial cell metabolismIn diabetic ECs, hyperglycemia increases production of ROS through a variety of intracellular sources, including NADPH oxidase, xanthine oxidase, uncoupled eNOS, and impaired pentose phosphate pathway (PPP)
PMC5545609

Automatic matches of the figure's words to Homo sapiens gene names (unchecked): AR, G6PD, PFKFB3, F2, F3, PARP1, GAPDH
